An enzyme

This enzyme is Deleted entry.
EC 2.3.1.55
Class: Transferases > Acyltransferases > Transferring groups other than aminoacyl groups

[Comment]
  Deleted entry: kanamycin 6'-N-acetyltransferase identical to EC 2.3.1.82 aminoglycoside N6'-acetyltransferase

[History]
  EC 2.3.1.55 created 1976, deleted 1999
